monoethyl phthalate (part 1 of 3)
Mus musculus, Comparative Toxicogenomics Database, MeSH C581825

Interactions in context:
- [monoethyl phthalate co-treated with mono-(2-ethylhexyl)phthalate co-treated with monobutyl phthalate co-treated with monoisononylphthalate co-treated with mono-isobutyl phthalate co-treated with mono-benzyl phthalate] affects the expression of ACVR1C mRNA (PMID 39752319)
- [monoethyl phthalate co-treated with mono-(2-ethylhexyl)phthalate co-treated with mono-isobutyl phthalate co-treated with monoisononylphthalate co-treated with mono-benzyl phthalate] affects the expression of AHR mRNA (PMID 31884101)
- [monoethyl phthalate co-treated with mono-(2-ethylhexyl)phthalate co-treated with mono-isobutyl phthalate co-treated with monoisononylphthalate co-treated with mono-benzyl phthalate] affects the expression of AHRR mRNA (PMID 31884101)
- [monoethyl phthalate co-treated with mono-(2-ethylhexyl)phthalate co-treated with mono-isobutyl phthalate co-treated with monoisononylphthalate co-treated with mono-benzyl phthalate] results in increased expression of AIFM1 mRNA (PMID 31884101)
- [monoethyl phthalate co-treated with mono-(2-ethylhexyl)phthalate co-treated with monobutyl phthalate co-treated with monoisononylphthalate co-treated with mono-isobutyl phthalate co-treated with mono-benzyl phthalate] affects the expression of ALDH1B1 mRNA (PMID 39752319)
- [monoethyl phthalate co-treated with mono-(2-ethylhexyl)phthalate co-treated with monobutyl phthalate co-treated with monoisononylphthalate co-treated with mono-isobutyl phthalate co-treated with mono-benzyl phthalate] affects the expression of ANGPTL4 mRNA (PMID 39752319)
- [monoethyl phthalate co-treated with mono-(2-ethylhexyl)phthalate co-treated with monobutyl phthalate co-treated with monoisononylphthalate co-treated with mono-isobutyl phthalate co-treated with mono-benzyl phthalate] affects the expression of ANLN mRNA (PMID 39752319)
- [monoethyl phthalate co-treated with mono-(2-ethylhexyl)phthalate co-treated with monobutyl phthalate co-treated with monoisononylphthalate co-treated with mono-isobutyl phthalate co-treated with mono-benzyl phthalate] affects the expression of ANXA3 mRNA (PMID 39752319)
- [monoethyl phthalate co-treated with mono-(2-ethylhexyl)phthalate co-treated with mono-isobutyl phthalate co-treated with monoisononylphthalate co-treated with mono-benzyl phthalate] results in decreased expression of AR mRNA (PMID 31884101)
- [monoethyl phthalate co-treated with mono-(2-ethylhexyl)phthalate co-treated with monobutyl phthalate co-treated with monoisononylphthalate co-treated with mono-isobutyl phthalate co-treated with mono-benzyl phthalate] affects the expression of ARHGAP11A mRNA (PMID 39752319)
- [monoethyl phthalate co-treated with mono-(2-ethylhexyl)phthalate co-treated with mono-isobutyl phthalate co-treated with monoisononylphthalate co-treated with mono-benzyl phthalate] affects the expression of ARNT mRNA (PMID 31884101)
- [monoethyl phthalate co-treated with mono-(2-ethylhexyl)phthalate co-treated with monobutyl phthalate co-treated with monoisononylphthalate co-treated with mono-isobutyl phthalate co-treated with mono-benzyl phthalate] affects the expression of ASF1B mRNA (PMID 39752319)
- [monoethyl phthalate co-treated with mono-(2-ethylhexyl)phthalate co-treated with monobutyl phthalate co-treated with monoisononylphthalate co-treated with mono-isobutyl phthalate co-treated with mono-benzyl phthalate] affects the expression of ASPM mRNA (PMID 39752319)
- [monoethyl phthalate co-treated with mono-(2-ethylhexyl)phthalate co-treated with monobutyl phthalate co-treated with monoisononylphthalate co-treated with mono-isobutyl phthalate co-treated with mono-benzyl phthalate] affects the expression of ATF3 mRNA (PMID 39752319)
- [monoethyl phthalate co-treated with mono-(2-ethylhexyl)phthalate co-treated with monobutyl phthalate co-treated with monoisononylphthalate co-treated with mono-isobutyl phthalate co-treated with mono-benzyl phthalate] affects the expression of AURKA mRNA (PMID 39752319)
- [monoethyl phthalate co-treated with mono-(2-ethylhexyl)phthalate co-treated with monobutyl phthalate co-treated with monoisononylphthalate co-treated with mono-isobutyl phthalate co-treated with mono-benzyl phthalate] affects the expression of BASP1 mRNA (PMID 39752319)
- [monoethyl phthalate co-treated with mono-(2-ethylhexyl)phthalate co-treated with mono-isobutyl phthalate co-treated with monoisononylphthalate co-treated with mono-benzyl phthalate] results in increased expression of BAX mRNA (PMID 31884101)
- [monoethyl phthalate co-treated with mono-(2-ethylhexyl)phthalate co-treated with mono-isobutyl phthalate co-treated with monoisononylphthalate co-treated with mono-benzyl phthalate] affects the expression of BCL2 mRNA (PMID 31884101)
- [monoethyl phthalate co-treated with mono-(2-ethylhexyl)phthalate co-treated with monobutyl phthalate co-treated with monoisononylphthalate co-treated with mono-isobutyl phthalate co-treated with mono-benzyl phthalate] results in increased expression of BCL2L10 mRNA (PMID 33511402)
- [monoethyl phthalate co-treated with mono-(2-ethylhexyl)phthalate co-treated with mono-isobutyl phthalate co-treated with monoisononylphthalate co-treated with mono-benzyl phthalate] results in decreased expression of BCL2L10 mRNA (PMID 31884101)
- [monoethyl phthalate co-treated with mono-(2-ethylhexyl)phthalate co-treated with monobutyl phthalate co-treated with monoisononylphthalate co-treated with mono-isobutyl phthalate co-treated with mono-benzyl phthalate] affects the expression of BEAN1 mRNA (PMID 39752319)
- [monoethyl phthalate co-treated with mono-(2-ethylhexyl)phthalate co-treated with monobutyl phthalate co-treated with monoisononylphthalate co-treated with mono-isobutyl phthalate co-treated with mono-benzyl phthalate] affects the expression of BEX4 mRNA (PMID 39752319)
- [monoethyl phthalate co-treated with mono-(2-ethylhexyl)phthalate co-treated with monobutyl phthalate co-treated with monoisononylphthalate co-treated with mono-isobutyl phthalate co-treated with mono-benzyl phthalate] affects the expression of BICC1 mRNA (PMID 39752319)
- [monoethyl phthalate co-treated with mono-(2-ethylhexyl)phthalate co-treated with mono-isobutyl phthalate co-treated with monoisononylphthalate co-treated with mono-benzyl phthalate] results in increased expression of BID mRNA (PMID 31884101)
- [monoethyl phthalate co-treated with mono-(2-ethylhexyl)phthalate co-treated with monobutyl phthalate co-treated with monoisononylphthalate co-treated with mono-isobutyl phthalate co-treated with mono-benzyl phthalate] affects the expression of BLM mRNA (PMID 39752319)
- [monoethyl phthalate co-treated with mono-(2-ethylhexyl)phthalate co-treated with mono-isobutyl phthalate co-treated with monoisononylphthalate co-treated with mono-benzyl phthalate] results in decreased expression of BOK mRNA (PMID 31884101)
- [monoethyl phthalate co-treated with mono-(2-ethylhexyl)phthalate co-treated with monobutyl phthalate co-treated with monoisononylphthalate co-treated with mono-isobutyl phthalate co-treated with mono-benzyl phthalate] affects the expression of BUB3 mRNA (PMID 39752319)
- [monoethyl phthalate co-treated with mono-(2-ethylhexyl)phthalate co-treated with monobutyl phthalate co-treated with monoisononylphthalate co-treated with mono-isobutyl phthalate co-treated with mono-benzyl phthalate] affects the expression of CALR mRNA (PMID 39752319)
- [monoethyl phthalate co-treated with mono-(2-ethylhexyl)phthalate co-treated with mono-isobutyl phthalate co-treated with monoisononylphthalate co-treated with mono-benzyl phthalate] results in decreased expression of CASP3 mRNA (PMID 31884101)
- [monoethyl phthalate co-treated with mono-(2-ethylhexyl)phthalate co-treated with mono-isobutyl phthalate co-treated with monoisononylphthalate co-treated with mono-benzyl phthalate] results in decreased expression of CASP8 mRNA (PMID 31884101)
- [monoethyl phthalate co-treated with mono-(2-ethylhexyl)phthalate co-treated with mono-isobutyl phthalate co-treated with monoisononylphthalate co-treated with mono-benzyl phthalate] results in increased expression of CAT mRNA (PMID 31884101)
- [monoethyl phthalate co-treated with mono-(2-ethylhexyl)phthalate co-treated with monobutyl phthalate co-treated with monoisononylphthalate co-treated with mono-isobutyl phthalate co-treated with mono-benzyl phthalate] affects the expression of CCBE1 mRNA (PMID 39752319)
- [monoethyl phthalate co-treated with mono-(2-ethylhexyl)phthalate co-treated with monobutyl phthalate co-treated with monoisononylphthalate co-treated with mono-isobutyl phthalate co-treated with mono-benzyl phthalate] affects the expression of CCK mRNA (PMID 39752319)
- [monoethyl phthalate co-treated with mono-(2-ethylhexyl)phthalate co-treated with monobutyl phthalate co-treated with monoisononylphthalate co-treated with mono-isobutyl phthalate co-treated with mono-benzyl phthalate] affects the expression of CCL5 mRNA (PMID 39752319)
- [monoethyl phthalate co-treated with mono-(2-ethylhexyl)phthalate co-treated with mono-isobutyl phthalate co-treated with monoisononylphthalate co-treated with mono-benzyl phthalate] results in decreased expression of CCNA2 mRNA (PMID 31884101)
- [monoethyl phthalate co-treated with mono-(2-ethylhexyl)phthalate co-treated with monobutyl phthalate co-treated with monoisononylphthalate co-treated with mono-isobutyl phthalate co-treated with mono-benzyl phthalate] affects the expression of CCNB1 mRNA (PMID 39752319)
- [monoethyl phthalate co-treated with mono-(2-ethylhexyl)phthalate co-treated with mono-isobutyl phthalate co-treated with monoisononylphthalate co-treated with mono-benzyl phthalate] results in decreased expression of CCNB1 mRNA (PMID 31884101)
- [monoethyl phthalate co-treated with mono-(2-ethylhexyl)phthalate co-treated with mono-isobutyl phthalate co-treated with monoisononylphthalate co-treated with mono-benzyl phthalate] results in decreased expression of CCNB2 mRNA (PMID 31884101)
- [monoethyl phthalate co-treated with mono-(2-ethylhexyl)phthalate co-treated with mono-isobutyl phthalate co-treated with monoisononylphthalate co-treated with mono-benzyl phthalate] results in decreased expression of CCND3 mRNA (PMID 31884101)
- [monoethyl phthalate co-treated with mono-(2-ethylhexyl)phthalate co-treated with mono-isobutyl phthalate co-treated with monoisononylphthalate co-treated with mono-benzyl phthalate] results in decreased expression of CCNE1 mRNA (PMID 31884101)
- [monoethyl phthalate co-treated with mono-(2-ethylhexyl)phthalate co-treated with monobutyl phthalate co-treated with monoisononylphthalate co-treated with mono-isobutyl phthalate co-treated with mono-benzyl phthalate] affects the expression of CCNF mRNA (PMID 39752319)
- [monoethyl phthalate co-treated with mono-(2-ethylhexyl)phthalate co-treated with monobutyl phthalate co-treated with monoisononylphthalate co-treated with mono-isobutyl phthalate co-treated with mono-benzyl phthalate] affects the expression of CD24A mRNA (PMID 39752319)
- [monoethyl phthalate co-treated with GW 6471] results in decreased expression of CD36 mRNA (PMID 35421560)
- [monoethyl phthalate co-treated with mono-(2-ethylhexyl)phthalate co-treated with monobutyl phthalate co-treated with monoisononylphthalate co-treated with mono-isobutyl phthalate co-treated with mono-benzyl phthalate] affects the expression of CD47 mRNA (PMID 39752319)
- [monoethyl phthalate co-treated with mono-(2-ethylhexyl)phthalate co-treated with monobutyl phthalate co-treated with monoisononylphthalate co-treated with mono-isobutyl phthalate co-treated with mono-benzyl phthalate] affects the expression of CDCA8 mRNA (PMID 39752319)
- [monoethyl phthalate co-treated with mono-(2-ethylhexyl)phthalate co-treated with monobutyl phthalate co-treated with monoisononylphthalate co-treated with mono-isobutyl phthalate co-treated with mono-benzyl phthalate] affects the expression of CDK1 mRNA (PMID 39752319)
- [monoethyl phthalate co-treated with mono-(2-ethylhexyl)phthalate co-treated with mono-isobutyl phthalate co-treated with monoisononylphthalate co-treated with mono-benzyl phthalate] results in decreased expression of CDK2 mRNA (PMID 31884101)
- [monoethyl phthalate co-treated with mono-(2-ethylhexyl)phthalate co-treated with mono-isobutyl phthalate co-treated with monoisononylphthalate co-treated with mono-benzyl phthalate] results in decreased expression of CDK4 mRNA (PMID 31884101)
- [monoethyl phthalate co-treated with mono-(2-ethylhexyl)phthalate co-treated with mono-isobutyl phthalate co-treated with monoisononylphthalate co-treated with mono-benzyl phthalate] results in increased expression of CDKN1A mRNA (PMID 31884101)
- [monoethyl phthalate co-treated with mono-(2-ethylhexyl)phthalate co-treated with mono-isobutyl phthalate co-treated with monoisononylphthalate co-treated with mono-benzyl phthalate] results in decreased expression of CDKN1B mRNA (PMID 31884101)
- [monoethyl phthalate co-treated with mono-(2-ethylhexyl)phthalate co-treated with mono-isobutyl phthalate co-treated with monoisononylphthalate co-treated with mono-benzyl phthalate] results in decreased expression of CDKN1C mRNA (PMID 31884101)
- [monoethyl phthalate co-treated with mono-(2-ethylhexyl)phthalate co-treated with mono-isobutyl phthalate co-treated with monoisononylphthalate co-treated with mono-benzyl phthalate] results in increased expression of CDKN2A mRNA (PMID 31884101)
- [monoethyl phthalate co-treated with mono-(2-ethylhexyl)phthalate co-treated with monobutyl phthalate co-treated with monoisononylphthalate co-treated with mono-isobutyl phthalate co-treated with mono-benzyl phthalate] results in increased expression of CDKN2B mRNA (PMID 33511402)
- [monoethyl phthalate co-treated with mono-(2-ethylhexyl)phthalate co-treated with mono-isobutyl phthalate co-treated with monoisononylphthalate co-treated with mono-benzyl phthalate] results in increased expression of CDKN2B mRNA (PMID 31884101)
- [monoethyl phthalate co-treated with mono-(2-ethylhexyl)phthalate co-treated with mono-isobutyl phthalate co-treated with monoisononylphthalate co-treated with mono-benzyl phthalate] results in decreased expression of CDKN2C mRNA (PMID 31884101)
- [monoethyl phthalate co-treated with mono-(2-ethylhexyl)phthalate co-treated with mono-isobutyl phthalate co-treated with monoisononylphthalate co-treated with mono-benzyl phthalate] affects the expression of CDKN2D mRNA (PMID 31884101)
- [monoethyl phthalate co-treated with mono-(2-ethylhexyl)phthalate co-treated with monobutyl phthalate co-treated with monoisononylphthalate co-treated with mono-isobutyl phthalate co-treated with mono-benzyl phthalate] affects the expression of CENPA mRNA (PMID 39752319)
- [monoethyl phthalate co-treated with mono-(2-ethylhexyl)phthalate co-treated with monobutyl phthalate co-treated with monoisononylphthalate co-treated with mono-isobutyl phthalate co-treated with mono-benzyl phthalate] affects the expression of CENPE mRNA (PMID 39752319)
- [monoethyl phthalate co-treated with mono-(2-ethylhexyl)phthalate co-treated with monobutyl phthalate co-treated with monoisononylphthalate co-treated with mono-isobutyl phthalate co-treated with mono-benzyl phthalate] affects the expression of CENPN mRNA (PMID 39752319)
- [monoethyl phthalate co-treated with mono-(2-ethylhexyl)phthalate co-treated with monobutyl phthalate co-treated with monoisononylphthalate co-treated with mono-isobutyl phthalate co-treated with mono-benzyl phthalate] affects the expression of CENPS mRNA (PMID 39752319)
- [monoethyl phthalate co-treated with mono-(2-ethylhexyl)phthalate co-treated with monobutyl phthalate co-treated with monoisononylphthalate co-treated with mono-isobutyl phthalate co-treated with mono-benzyl phthalate] affects the expression of CERS5 mRNA (PMID 39752319)
- [monoethyl phthalate co-treated with mono-(2-ethylhexyl)phthalate co-treated with monobutyl phthalate co-treated with monoisononylphthalate co-treated with mono-isobutyl phthalate co-treated with mono-benzyl phthalate] affects the expression of CFAP144 mRNA (PMID 39752319)
- [monoethyl phthalate co-treated with mono-(2-ethylhexyl)phthalate co-treated with monobutyl phthalate co-treated with monoisononylphthalate co-treated with mono-isobutyl phthalate co-treated with mono-benzyl phthalate] affects the expression of CHAF1A mRNA (PMID 39752319)
- [monoethyl phthalate co-treated with mono-(2-ethylhexyl)phthalate co-treated with monobutyl phthalate co-treated with monoisononylphthalate co-treated with mono-isobutyl phthalate co-treated with mono-benzyl phthalate] affects the expression of CHP2 mRNA (PMID 39752319)
- [monoethyl phthalate co-treated with mono-(2-ethylhexyl)phthalate co-treated with monobutyl phthalate co-treated with monoisononylphthalate co-treated with mono-isobutyl phthalate co-treated with mono-benzyl phthalate] affects the expression of CHST15 mRNA (PMID 39752319)
- [monoethyl phthalate co-treated with mono-(2-ethylhexyl)phthalate co-treated with monobutyl phthalate co-treated with monoisononylphthalate co-treated with mono-isobutyl phthalate co-treated with mono-benzyl phthalate] affects the expression of CHTF18 mRNA (PMID 39752319)
- [monoethyl phthalate co-treated with mono-(2-ethylhexyl)phthalate co-treated with monobutyl phthalate co-treated with monoisononylphthalate co-treated with mono-isobutyl phthalate co-treated with mono-benzyl phthalate] affects the expression of CKS1B mRNA (PMID 39752319)
- [monoethyl phthalate co-treated with mono-(2-ethylhexyl)phthalate co-treated with monobutyl phthalate co-treated with monoisononylphthalate co-treated with mono-isobutyl phthalate co-treated with mono-benzyl phthalate] affects the expression of CKS2 mRNA (PMID 39752319)
- [monoethyl phthalate co-treated with mono-(2-ethylhexyl)phthalate co-treated with monobutyl phthalate co-treated with monoisononylphthalate co-treated with mono-isobutyl phthalate co-treated with mono-benzyl phthalate] affects the expression of CPQ mRNA (PMID 39752319)
- [monoethyl phthalate co-treated with mono-(2-ethylhexyl)phthalate co-treated with monobutyl phthalate co-treated with monoisononylphthalate co-treated with mono-isobutyl phthalate co-treated with mono-benzyl phthalate] affects the expression of CPXM2 mRNA (PMID 39752319)
- [monoethyl phthalate co-treated with mono-(2-ethylhexyl)phthalate co-treated with monobutyl phthalate co-treated with monoisononylphthalate co-treated with mono-isobutyl phthalate co-treated with mono-benzyl phthalate] affects the expression of CREB3L3 mRNA (PMID 39752319)
- [monoethyl phthalate co-treated with mono-(2-ethylhexyl)phthalate co-treated with monobutyl phthalate co-treated with monoisononylphthalate co-treated with mono-isobutyl phthalate co-treated with mono-benzyl phthalate] affects the expression of CRIM1 mRNA (PMID 39752319)
- [monoethyl phthalate co-treated with mono-(2-ethylhexyl)phthalate co-treated with monobutyl phthalate co-treated with monoisononylphthalate co-treated with mono-isobutyl phthalate co-treated with mono-benzyl phthalate] affects the expression of CRYBA4 mRNA (PMID 39752319)
- [monoethyl phthalate co-treated with mono-(2-ethylhexyl)phthalate co-treated with monobutyl phthalate co-treated with monoisononylphthalate co-treated with mono-isobutyl phthalate co-treated with mono-benzyl phthalate] affects the expression of CTSC mRNA (PMID 39752319)
- [monoethyl phthalate co-treated with mono-(2-ethylhexyl)phthalate co-treated with monobutyl phthalate co-treated with monoisononylphthalate co-treated with mono-isobutyl phthalate co-treated with mono-benzyl phthalate] affects the expression of CTSF mRNA (PMID 39752319)
- [monoethyl phthalate co-treated with mono-(2-ethylhexyl)phthalate co-treated with monobutyl phthalate co-treated with monoisononylphthalate co-treated with mono-isobutyl phthalate co-treated with mono-benzyl phthalate] affects the expression of CXCL12 mRNA (PMID 39752319)
- [monoethyl phthalate co-treated with mono-(2-ethylhexyl)phthalate co-treated with monobutyl phthalate co-treated with monoisononylphthalate co-treated with mono-isobutyl phthalate co-treated with mono-benzyl phthalate] affects the expression of CYFIP2 mRNA (PMID 39752319)
- [monoethyl phthalate co-treated with mono-(2-ethylhexyl)phthalate co-treated with mono-isobutyl phthalate co-treated with monoisononylphthalate co-treated with mono-benzyl phthalate] results in decreased expression of CYP11A1 mRNA (PMID 31884101)
- [monoethyl phthalate co-treated with mono-(2-ethylhexyl)phthalate co-treated with mono-isobutyl phthalate co-treated with monoisononylphthalate co-treated with mono-benzyl phthalate] results in decreased expression of CYP17A1 mRNA (PMID 31884101)
- [monoethyl phthalate co-treated with mono-(2-ethylhexyl)phthalate co-treated with mono-isobutyl phthalate co-treated with monoisononylphthalate co-treated with mono-benzyl phthalate] results in decreased expression of CYP19A1 mRNA (PMID 31884101)
- [monoethyl phthalate co-treated with mono-(2-ethylhexyl)phthalate co-treated with mono-isobutyl phthalate co-treated with monoisononylphthalate co-treated with mono-benzyl phthalate] results in increased expression of CYP1A1 mRNA (PMID 31884101)
- [monoethyl phthalate co-treated with mono-(2-ethylhexyl)phthalate co-treated with mono-isobutyl phthalate co-treated with monoisononylphthalate co-treated with mono-benzyl phthalate] results in decreased expression of CYP1B1 mRNA (PMID 31884101)
- [monoethyl phthalate co-treated with mono-(2-ethylhexyl)phthalate co-treated with monobutyl phthalate co-treated with monoisononylphthalate co-treated with mono-isobutyl phthalate co-treated with mono-benzyl phthalate] affects the expression of CYP26B1 mRNA (PMID 39752319)
- [monoethyl phthalate co-treated with mono-(2-ethylhexyl)phthalate co-treated with monobutyl phthalate co-treated with monoisononylphthalate co-treated with mono-isobutyl phthalate co-treated with mono-benzyl phthalate] affects the expression of DBF4 mRNA (PMID 39752319)
- [monoethyl phthalate co-treated with mono-(2-ethylhexyl)phthalate co-treated with monobutyl phthalate co-treated with monoisononylphthalate co-treated with mono-isobutyl phthalate co-treated with mono-benzyl phthalate] affects the expression of DBI mRNA (PMID 39752319)
- [monoethyl phthalate co-treated with mono-(2-ethylhexyl)phthalate co-treated with monobutyl phthalate co-treated with monoisononylphthalate co-treated with mono-isobutyl phthalate co-treated with mono-benzyl phthalate] affects the expression of DBP mRNA (PMID 39752319)
- [monoethyl phthalate co-treated with mono-(2-ethylhexyl)phthalate co-treated with monobutyl phthalate co-treated with monoisononylphthalate co-treated with mono-isobutyl phthalate co-treated with mono-benzyl phthalate] affects the expression of DCC mRNA (PMID 39752319)
- [monoethyl phthalate co-treated with mono-(2-ethylhexyl)phthalate co-treated with monobutyl phthalate co-treated with monoisononylphthalate co-treated with mono-isobutyl phthalate co-treated with mono-benzyl phthalate] affects the expression of DDAH1 mRNA (PMID 39752319)
- [monoethyl phthalate co-treated with mono-(2-ethylhexyl)phthalate co-treated with monobutyl phthalate co-treated with monoisononylphthalate co-treated with mono-isobutyl phthalate co-treated with mono-benzyl phthalate] affects the expression of DDX39A mRNA (PMID 39752319)
- [monoethyl phthalate co-treated with mono-(2-ethylhexyl)phthalate co-treated with monobutyl phthalate co-treated with monoisononylphthalate co-treated with mono-isobutyl phthalate co-treated with mono-benzyl phthalate] affects the expression of DLGAP5 mRNA (PMID 39752319)
- [monoethyl phthalate co-treated with mono-(2-ethylhexyl)phthalate co-treated with monobutyl phthalate co-treated with monoisononylphthalate co-treated with mono-isobutyl phthalate co-treated with mono-benzyl phthalate] affects the expression of DNAJB13 mRNA (PMID 39752319)
- [monoethyl phthalate co-treated with mono-(2-ethylhexyl)phthalate co-treated with monobutyl phthalate co-treated with monoisononylphthalate co-treated with mono-isobutyl phthalate co-treated with mono-benzyl phthalate] affects the expression of DOCK5 mRNA (PMID 39752319)
- [monoethyl phthalate co-treated with mono-(2-ethylhexyl)phthalate co-treated with monobutyl phthalate co-treated with monoisononylphthalate co-treated with mono-isobutyl phthalate co-treated with mono-benzyl phthalate] affects the expression of DQX1 mRNA (PMID 39752319)
- [monoethyl phthalate co-treated with mono-(2-ethylhexyl)phthalate co-treated with monobutyl phthalate co-treated with monoisononylphthalate co-treated with mono-isobutyl phthalate co-treated with mono-benzyl phthalate] affects the expression of DSTN mRNA (PMID 39752319)
- [monoethyl phthalate co-treated with mono-(2-ethylhexyl)phthalate co-treated with monobutyl phthalate co-treated with monoisononylphthalate co-treated with mono-isobutyl phthalate co-treated with mono-benzyl phthalate] affects the expression of EEF1B2 mRNA (PMID 39752319)
- [monoethyl phthalate co-treated with mono-(2-ethylhexyl)phthalate co-treated with monobutyl phthalate co-treated with monoisononylphthalate co-treated with mono-isobutyl phthalate co-treated with mono-benzyl phthalate] affects the expression of EGR3 mRNA (PMID 39752319)
- [monoethyl phthalate co-treated with mono-(2-ethylhexyl)phthalate co-treated with monobutyl phthalate co-treated with monoisononylphthalate co-treated with mono-isobutyl phthalate co-treated with mono-benzyl phthalate] affects the expression of ELOVL2 mRNA (PMID 39752319)
- [monoethyl phthalate co-treated with mono-(2-ethylhexyl)phthalate co-treated with monobutyl phthalate co-treated with monoisononylphthalate co-treated with mono-isobutyl phthalate co-treated with mono-benzyl phthalate] affects the expression of EPHX2 mRNA (PMID 39752319)
- [monoethyl phthalate co-treated with mono-(2-ethylhexyl)phthalate co-treated with mono-isobutyl phthalate co-treated with monoisononylphthalate co-treated with mono-benzyl phthalate] results in decreased expression of ESR1 mRNA (PMID 31884101)
- [monoethyl phthalate co-treated with mono-(2-ethylhexyl)phthalate co-treated with mono-isobutyl phthalate co-treated with monoisononylphthalate co-treated with mono-benzyl phthalate] results in decreased expression of ESR2 mRNA (PMID 31884101)
- [monoethyl phthalate co-treated with mono-(2-ethylhexyl)phthalate co-treated with monobutyl phthalate co-treated with monoisononylphthalate co-treated with mono-isobutyl phthalate co-treated with mono-benzyl phthalate] affects the expression of ETL4 mRNA (PMID 39752319)
- [monoethyl phthalate co-treated with mono-(2-ethylhexyl)phthalate co-treated with monobutyl phthalate co-treated with monoisononylphthalate co-treated with mono-isobutyl phthalate co-treated with mono-benzyl phthalate] affects the expression of FABP3 mRNA (PMID 39752319)
- [monoethyl phthalate co-treated with mono-(2-ethylhexyl)phthalate co-treated with monobutyl phthalate co-treated with monoisononylphthalate co-treated with mono-isobutyl phthalate co-treated with mono-benzyl phthalate] affects the expression of FETUB mRNA (PMID 39752319)
- [monoethyl phthalate co-treated with mono-(2-ethylhexyl)phthalate co-treated with monobutyl phthalate co-treated with monoisononylphthalate co-treated with mono-isobutyl phthalate co-treated with mono-benzyl phthalate] affects the expression of FILIP1L mRNA (PMID 39752319)
